pyrazole
Mus musculus, Comparative Toxicogenomics Database, MeSH C031280

Pyrazole results in increased expression of mRNA:
- Ahsa1, Aldoa, Alkbh2, Apex1, Asf1a, Atf4, Atf5, Atf6, Atf6b, Bag3, Bax, Bcl10, Bcl2l11, Bcl3, Bid, Btg2, Calr3, Cbr3, Ccnd1, Cct2, Cct5, Cct7, Cdkl2, Cdkn1a, Cebpg, Cidec, Cryab, Cyp2r1, Cyp51, Ddit3, Ddit4l, Derl1, Derl3, Dnaja1, Dnaja4, Dnajb1, Dnajb11, Dnajb2, Dnajb6, Dnajb9, Dnajc10, Dnajc12, Dnajc18, Dnajc2, Dusp10, Edem1, Ephx1, Ercc1, Ern1, Ero1a, Erp44, Fkbp11, Fkbp1a, Gadd45a, Gbe1, Gclc, Gpx2, Gsr, Gss, Gsta1, Gstcd, Gstm1, Gstm4, Gyg1, H2ax, Hmox1, Hsp90aa1, Hsp90ab1, Hsp90b1, Hspa13, Hspa1a, Hspa1b, Hspa4, Hspa4l, Hspa8, Hspa9, Hspb1, Hspb8, Hspe1, Hsph1, Lig3, Mcl1, Nol3, Npm3, Nqo1, Nupr1, Ogg1, Pawr, Pdia3, Pdia4, Pdia6, Pfdn4, Pgam5, Pgk2, Pgm1, Pgm3, Pmm1, Pomp, Pparg, Ppia, Ppid, Prpf19, Psat1, Psma1, Psma2, Psma4, Psma5, Psma7, Psmb2, Psmb3, Psmb4, Psmb5, Psmc2, Psmc3, Psmc4, Psmc6, Psmd11, Psmd12, Psmd14, Psmd2, Psmd3, Psmd4, Psmd5, Psmd6, Psmd7, Psmd8, Psme3, Qsox2, Rad1, Rad18, Rad51b, Rad52, Rtkn, Serpina7, Sprr1a, Srxn1, Tcp1, Tnfaip1, Trp53, Trp53bp1, Trp53inp1, Txnl1, Txnrd1, Uba5, Ubap1, Ube2f, Ube2i, Ube2l3, Ube4b, Ubl4a (PMID 17945193)
- Uchl3, Ufd1, Ufm1, Ugt2b34, Ugt2b35, Ugt2b37, Ung, Usp14, Usp22, Vcp, Xrcc4 (PMID 17945193)
- Cyp2a5 (PMID 11038160)
- Hspa5 (PMID 14610226)

Pyrazole results in decreased expression of mRNA:
- Aifm3, Aldoc, Bmf, Bnip3, Bok, Ca3, Casp7, Cideb, Clec2h, Cyp17a1, Cyp2c23, Cyp2c29, Cyp2c37, Cyp2c38, Cyp2c54, Cyp2d22, Cyp2d9, Cyp2f2, Cyp39a1, Cyp3a11, Cyp3a25, Cyp3a41a, Cyp4f14, Cyp4f15, Cyp4v3, Cyp7a1, Cyp8b1, Dbp, Foxo3, G6pc1, Gck, Gsta3, Gstk1, Gstt1, Gstt3, Gys2, Hsd3b2, Hsd3b3, Hsd3b6, Pck1, Pcx, Pfkl, Ppargc1a, Prdx2, Pten, Pygl, Sod2, Sphk2, Sult1a1, Sult1b1, Sult1d1, Sult5a1, Tk1, Ube2u, Ubr2, Upp2, Usp2 (PMID 17945193)
- Bcl2, Bcl2l1 (PMID 33737021)

Pyrazole results in increased expression of protein:
- Cyp2a5, Cyp2e1 (PMID 9698299)
- Gstm1 (PMID 14610226)
- Hnrnpa1 (PMID 11901218)
- Hspa5 (PMID 12499123)

Pyrazole results in decreased expression of protein:
- Ccnd1, Mki67 (PMID 33737021)

Pyrazole results in decreased activity of protein:
- Adh1 (PMID 16289176)

Pyrazole results in increased activity of protein:
- Cyp2a5 (PMID 11038160)

Pyrazole affects the expression of protein:
- Cyp2e1 (PMID 19679878)

Pyrazole affects the localization of protein:
- Nfe2l2 (PMID 25478736)

Interactions in context:
- pyrazole inhibits the reaction [ADH1 protein results in increased metabolism of Ethanol] (PMID 7646056)
- pyrazole inhibits the reaction [AKR1A1 protein results in increased reduction of muconaldehyde] (PMID 16289176)
- pyrazole results in increased expression of and results in increased activity of BLVRA protein (PMID 25478736)
- pyrazole promotes the reaction [triptolide results in decreased activity of CAT protein] (PMID 34758665)
- G6PDX affects the reaction [pyrazole results in increased expression of and results in increased activity of CYP2A5 protein] (PMID 18068688)
- G6PDX affects the reaction [pyrazole results in increased expression of CYP2A5 mRNA] (PMID 18068688)
- pyrazole promotes the reaction [HNRNPA1 protein binds to CYP2A5 mRNA] (PMID 11901218)
- pyrazole results in increased expression of and results in increased activity of CYP2A5 protein (PMID 12499123, 18068688, 25478736)
- Vitamin E inhibits the reaction [pyrazole results in increased expression of CYP2A5 mRNA] (PMID 12499123, 14610226)
- G6PDX affects the reaction [pyrazole results in increased expression of HSPA5 protein] (PMID 18068688)
- pyrazole promotes the reaction [triptolide results in increased activity of GPT protein] (PMID 34758665)
- pyrazole results in increased expression of and results in increased activity of HMOX1 protein (PMID 25478736)
- Vitamin E inhibits the reaction [pyrazole results in increased expression of HSPA5 protein] (PMID 18068688)
- pyrazole analog inhibits the reaction [Lipopolysaccharides results in increased expression of IL1B protein] (PMID 33094891)
- pyrazole analog inhibits the reaction [Lipopolysaccharides results in increased expression of IL6 protein] (PMID 33094891)
- pyrazole promotes the reaction [triptolide results in increased expression of IL6 mRNA] (PMID 34758665)
- pyrazole promotes the reaction [triptolide results in increased expression of IL6 protein] (PMID 34758665)
- pyrazole analog inhibits the reaction [Lipopolysaccharides results in increased phosphorylation of NFKBIA protein] (PMID 33094891)
- pyrazole promotes the reaction [triptolide results in increased phosphorylation of RELA protein] (PMID 34758665)
- pyrazole analog inhibits the reaction [Lipopolysaccharides results in increased expression of TNF protein] (PMID 33094891)
- pyrazole promotes the reaction [triptolide results in increased expression of TNF mRNA] (PMID 34758665)
- pyrazole promotes the reaction [triptolide results in increased expression of TNF protein] (PMID 34758665)

Effects on cell and tissue processes:
- pyrazole results in increased apoptotic process, in Thymus Gland, Cell Line, Tumor (PMID 33737021)
- pyrazole inhibits the reaction [[ADH1 protein co-treated with Ethanol] results in increased cell death], in Hep G2 Cells (PMID 11981770)
- pyrazole results in decreased cellular metabolic process, in Thymus Gland, Cell Line, Tumor (PMID 33737021)
- pyrazole promotes the reaction [[triptolide affects glutathione metabolic process] which results in decreased abundance of Glutathione], in Liver (PMID 34758665)
- pyrazole promotes the reaction [triptolide results in increased L-aspartate:2-oxoglutarate aminotransferase activity], in Serum (PMID 34758665)
- pyrazole promotes the reaction [[triptolide results in increased lipid oxidation] which results in increased abundance of Malondialdehyde], in Liver (PMID 34758665)
- pyrazole promotes the reaction [[triptolide results in increased reactive oxygen species metabolic process] which results in increased abundance of Reactive Oxygen Species], in Liver (PMID 34758665)
- pyrazole promotes the reaction [triptolide results in decreased superoxide dismutase activity], in Liver (PMID 34758665)
